Hsd17b13 (MGI:MGI:2140804)
GO-CAM causal activity model. Organism: Mus musculus.

Annotated activities:
- Hsd17b13 acts causally upstream of or within positive regulation of lipid biosynthetic process [sequence orthology: GO_REF:0000008]
Other statements:
- Hsd17b13 (located in lipid droplet) [sequence orthology: GO_REF:0000008]